Guanosine-diphosphatase (GDA1, YEL042W, UniProt P32621); also called GDPase

Organism: Saccharomyces cerevisiae S288C
EC: 3.6.1.42
Location: Golgi apparatus membrane; Single-pass type II membrane protein
General function: Involved in hydrolase activity
Specific function: After transfer of sugars to endogenous macromolecular acceptors, the enzyme converts nucleoside diphosphates to nucleoside monophosphates which in turn exit the Golgi lumen in a coupled antiporter reaction, allowing entry of additional nucleotide sugar from the cytosol

Metabolites
Guanosine diphosphate; Guanosine monophosphate; hydron; water; phosphate

Gene Ontology
Component: Golgi membrane; cell part; membrane; organelle membrane
Function: catalytic activity; hydrolase activity; hydrolase activity, acting on acid anhydrides; hydrolase activity, acting on acid anhydrides, in phosphorus-containing anhydrides; pyrophosphatase activity; nucleoside-diphosphatase activity; guanosine-diphosphatase activity
Process: metabolic process; macromolecule metabolic process; macromolecule modification; protein modification process

References
PMID 8391537, PMID 9169868, PMID 17322287, PMID 7540172, PMID 14562106